# Probable proline--tRNA ligase, mitochondrial (Prolyl-tRNA synthetase 2, mitochondrial, PARS2, UniProt F1MHD4)

Organism: not recorded

## Reactions catalysed
Adenosine triphosphate + L-Proline + tRNA(Pro) => L-Prolyl-tRNA(Pro) + Adenosine monophosphate + Pyrophosphate